Reaction: 2-all-trans-nonaprenylphenol + O2 = 3-(all-trans-nonaprenyl)benzene-1,2-diol + H2O
Not balanced or not checked.
Compounds:
- 2-all-trans-nonaprenylphenol (MNXM6743; chebi:84510), C51H78O, charge 0, SMILES CC(C)=CCC/C(C)=C/CC/C(C)=C/CC/C(C)=C/CC/C(C)=C/CC/C(C)=C/CC/C(C)=C/CC/C(C)=C/CC/C(C)=C/CC1=CC=CC=C1O
- O2 (MNXM735438; chebi:15379), O2, charge 0, SMILES O=O
- 3-(all-trans-nonaprenyl)benzene-1,2-diol (MNXM9977; chebi:84517), C51H78O2, charge 0, SMILES CC(C)=CCC/C(C)=C/CC/C(C)=C/CC/C(C)=C/CC/C(C)=C/CC/C(C)=C/CC/C(C)=C/CC/C(C)=C/CC/C(C)=C/CC1=CC=CC(O)=C1O
- H2O (WATER; mnx:WATER), H2O, charge 0, SMILES [H]O[H]

The same reaction in each source database:
- ModelSEED: O2 + 2 H+ + 2-nonaprenylphenol = H2O + 2-nonaprenyl-6-hydroxyphenol

Names: 2-octaprenylphenol hydroxylase; U107

Source identifiers: ModelSEED rxn13107
MetaNetX MNXR142521
